Signaling by Insulin-like precursor
Organism: Homo sapiens
Source: CellPhoneDB v5

Ligand -> receptor pairs (+ joins subunits):
1. INS -> INSR (ligand-receptor)
2. INSL3 -> RXFP2 (ligand-receptor)
3. INSL5 -> RXFP4 (ligand-receptor)

Ligand-side genes: INS (Insulin); INSL3 (Insulin-like 3); INSL5 (Insulin-like peptide INSL5)
Receptor genes: INSR (Insulin receptor); RXFP2 (Relaxin receptor 2); RXFP4 (Relaxin-3 receptor 2)